NTN4
Type: protein
Organism: Homo sapiens
Identifier: Q9HB63
Protein name: Netrin-4

Targets:
NTN4 up-regulates the activity of NEO1 by binding. PMID 28245592
NTN4 up-regulates the activity of UNC5 (protein family) by binding. PMID 25881791
NTN4 up-regulates UNC5A by binding. PMID 12598531